BioModels MODEL1006230101: Benson2008_Arrhythmogenesis_Epicardial

Publication: PMID 17915298

This a model from the article:
The canine virtual ventricular wall: a platform for dissecting pharmacological effects on propagation and arrhythmogenesis.
Benson AP, Aslanidi OV, Zhang H, Holden AV. Prog Biophys Mol Biol 2008 Jan-Apr;96(1-3):187-208 17915298 ,
Abstract:
We have constructed computational models of canine ventricular cells and tissues, ultimately combining detailed tissue architecture and heterogeneous transmural electrophysiology. The heterogeneity is introduced by modifying the Hund-Rudy canine cell model in order to reproduce experimentally reported electrophysiological properties of endocardial, midmyocardial (M) and epicardial cells. These models are validated against experimental data for individual ionic current and action potential characteristics, and their rate dependencies. 1D and 3D heterogeneous virtual tissues are constructed, with detailed tissue architecture (anisotropy and orthotropy, due to fibre orientation and sheet structure) of the left ventricular wall wedge extracted from a diffusion tensor imaging data set. The models are used to study the effects of tissue heterogeneity and class III drugs on transmural propagation and tissue vulnerability to re-entry. We have determined relationships between the transmural dispersion of action potential duration (APD) and the vulnerable window in the 1D virtual ventricular wall, and demonstrated how changes in the transmural heterogeneity, and hence tissue vulnerability, can lead to generation of re-entry in the 3D ventricular wedge. Two class III drugs with opposite qualitative effects on transmural APD heterogeneity are considered: d-sotalol that increases transmural APD dispersion, and amiodarone that decreases it. Simulations with the 1D virtual ventricular wall show that under d-sotalol conditions the vulnerable window is substantially wider compared to amiodarone conditions, primarily in the epicardial region where unidirectional conduction block persists until the adjacent M cells are fully repolarised. Further simulations with the 3D ventricular wedge have shown that ectopic stimulation of the epicardial region results in generation of sustained re-entry under d-sotalol conditions, but not under amiodarone conditions or in control. Again, APD increase in M cells was identified as the major contributor to tissue vulnerability--re-entry was initiated primarily due to ectopic excitation propagating around the unidirectional conduction block in the M cell region. This suggests an electrophysiological mechanism for the anti- and proarrhythmic effects of the class III drugs: the relative safety of amiodarone in comparison to d-sotalol can be explained by relatively low transmural APD dispersion, and hence, a narrow vulnerable window and low probability of re-entry in the tissue.
This model was taken from the CellML repository and automatically converted to SBML.
The original model was: Benson AP, Aslanidi OV, Zhang H, Holden AV. (2008) - version=1.0
The original CellML model was created by:
Catherine Lloyd
The University of Auckland


Rules and equations
- d(V)/dt = -(naiont + kiont + caiont + clont)
- d(H)/dt = ah * (1 - H) - bh * H
- d(m)/dt = am * (1 - m) - bm * m
- d(J)/dt = aj * (1 - J) - bj * J
- d(d)/dt = (dss - d) / taud
- d(dp)/dt = (dpss - dp) / 10
- d(f)/dt = (fss - f) / tauf
- d(f2)/dt = (f2ss - f2) / tauf2
- d(fca)/dt = (fcass - fca) / taufca
- d(fca2)/dt = (fca2ss - fca2) / taufca2
- d(xr)/dt = (xrss - xr) / tauxr
- d(xs1)/dt = (xss - xs1) / tauxs
- d(xs2)/dt = (xss - xs2) / tauxs / 2
- d(ydv)/dt = ay * (1 - ydv) - by * ydv
- d(ydv2)/dt = ay2 * (1 - ydv2) - by2 * ydv2
- d(zdv)/dt = ay3 * (1 - zdv) - by3 * zdv
- d(AA)/dt = (AAss - AA) / 1
- d(mL)/dt = amL * (1 - mL) - bmL * mL
- d(hL)/dt = (hLss - hL) / 600
- d(ro)/dt = (ross - ro) / 3
- d(ri)/dt = (riss - ri) / tauri
- d(CaMKtrap)/dt = 0.05 * CaMKactive * (CaMKactive - CaMKtrap) - 6.8 * CaMKtrap
- d(Na_i)/dt = (-naiont) * AF / vmyo + CTNaCl
- d(K_i)/dt = (-kiont) * AF / vmyo + CTKCl
- d(Cl_i)/dt = clont * AF / vmyo + CTNaCl + CTKCl
- d(Ca_i)/dt = bmyo * ((-(ICab + IpCa - 2 * INaCa)) * AF / (vmyo * 2) + (ileak - iup) * vnsr / vmyo + idiff * vss / vmyo)
- d(Ca_ss)/dt = bss * ((-ICaL) * AF / (vss * 2) + irelcicr * vjsr / vss - idiff)
- d(Ca_nsr)/dt = iup - itr * vjsr / vnsr - ileak
- d(Ca_jsr)/dt = bcsqn * (itr - irelcicr)
- vcell = 1000 * pi * a * a * l
- ageo = 2 * pi * a * a + 2 * pi * a * l
- Acap = ageo * 2
- vmyo = vcell * 0.68
- vmito = vcell * 0.26
- vsr = vcell * 0.06
- vnsr = vcell * 0.0552
- vjsr = vcell * 0.0048
- vss = vcell * 0.02
- AF = Acap / F
- past = floor(time_Environment / stim_period) * stim_period
- i_Stim = {stim_amplitude if time_Environment - past >= stim_offset and time_Environment - past <= stim_offset + stim_duration; otherwise 0}
- GNa = {11.5 if tissue = 0; otherwise 4 * 11.5}
- gNa = GNa * m * m * m * H * J
- ah = {0 if V >= -40; otherwise 0.135 * exp((80 + V) / (-6.8))}
- aj = {0 if V >= -40; otherwise ((-1.2714) * exp(0.2444 * V) - 3.474 * exp((-0.04391) * V)) * 1 * (V + 37.78) / (1 + exp(0.311 * (V + 79.23)))}
- bh = {1 / (0.13 * (1 + exp((V + 10.66) / (-11.1)))) if V >= -40; otherwise 3.56 * exp(0.079 * V) + 3.1 * exp(0.35 * V)}
- bj = {0.3 * exp((-2.535) * V) / (1 + exp((-0.1) * (V + 32))) if V >= -40; otherwise 0.1212 * exp((-0.01052) * V) / (1 + exp((-0.1378) * (V + 40.14)))}
- am = 0.32 * 1 * (V + 47.13) / (1 - exp((-0.1) * (V + 47.13)))
- bm = 0.08 * exp((-V) / 11)
- ibarca = pca * 4 * (V - 15) * F * FonRT * (gacai * Ca_ss * exp(2 * (V - 15) * FonRT) - gacao * Ca_o) / (exp(2 * (V - 15) * FonRT) - 1)
- ICaL = {d^dp * f * f2 * fca * fca2 * ibarca if tissue = 0; otherwise d * f * f2 * fca * fca2 * ibarca}
- dss = 1 / (1 + exp((-(V - 4)) / 6.74))
- taud = 0.59 + 0.8 * exp(0.052 * (V + 13)) / (1 + exp(0.132 * (V + 13)))
- fss = 0.7 / (1 + exp((V + 17.12) / 7)) + 0.3
- f2ss = 0.77 / (1 + exp((V + 17.12) / 7)) + 0.23
- tauf = 1 / (0.2411 * exp(-(0.045 * (V - 9.6914))^2) + 0.0529)
- tauf2 = 1 / (0.0423 * exp(-(0.059 * (V - 18.5726))^2) + 0.0054)
- dpss = 9 - 8 / (1 + exp((-(V + 65)) / 3.4))
- fcass = 0.3 / (1 - ICaL / 0.05) + 0.55 / (1 + Ca_ss / 0.003) + 0.15
- fca2ss = 1 / (1 - ICaL / 0.01)
- taufca2 = 300 / (1 + exp((-ICaL - 0.175) / 0.04)) + 125
- gkr = 0.0138542 * sqrt(K_o / 5.4)
- r = 1 / (1 + exp((V + 10) / 15.4))
- xrss = 1 / (1 + exp((-(V + 10.085)) / 4.25))
- tauxr = 1 / (6 * (V - 1.7384) / (1 - exp((-0.136) * (V - 1.7384))) + 3 * (V + 38.3608) / (exp(0.1522 * (V + 38.3608)) - 1))
- gks = 0.0248975 * (1 + 0.6 / (1 + (3.8 / Ca_i)^1.4))
- xss = 1 / (1 + exp((-(V - 10.5)) / 24.7))
- tauxs = 1 / (7.61 * (V + 44.6) / (1 - exp((-9.97) * (V + 44.6))) + 3.6 * (V - 0.55) / (exp(0.128 * (V - 0.55)) - 1))
- rv = exp(V / 300)
- ay = 25 * exp((V - 40) / 25) / (1 + exp((V - 40) / 25))
- by = 25 * exp((-(V + 90)) / 25) / (1 + exp((-(V + 90)) / 25))
- ay2 = 0.03 / (1 + exp((V + 60) / 5))
- by2 = 0.2 * exp((V + 25) / 5) / (1 + exp((V + 25) / 5))
- ay3 = 0.0039 / (1 + exp((V + 63) / 5))
- by3 = 0.1 * exp((V + 25) / 5) / (1 + exp((V + 25) / 5))
- Ito = gitodv * ydv^3 * ydv2 * zdv * rv * (V - EK)
- sigma = (exp(Na_o / 67.3) - 1) / 7
- fnak = 1 / (1 + 0.1245 * exp((-0.1) * V * FonRT) + 0.0365 * sigma * exp((-V) * FonRT))
- INaK = ibarnak * fnak * 1 / (1 + (kmnai / Na_i)^2) * K_o / (K_o + kmko)
- ca_i_NaCa = 1.5 * Ca_i
- allo = 1 / (1 + (KmCa / ca_i_NaCa)^2)
- num = Na_i^3 * Ca_o * exp(eta * V * FonRT) - Na_o^3 * ca_i_NaCa * exp((eta - 1) * V * FonRT)
- denom1 = 1 + ksat * exp((eta - 1) * V * FonRT)
- denom2 = KmCao * Na_i^3 + KmNao^3 * ca_i_NaCa + KmNai^3 * Ca_o * (1 + ca_i_NaCa / KmCai)
- denom3 = KmCai * Na_o^3 * (1 + (Na_i / KmNai)^3) + Na_i^3 * Ca_o + Na_o^3 * ca_i_NaCa
- INaCa = NCXmax * allo * num / (denom1 * (denom2 + denom3))
- IKp = 0.00276 * (V - EK) / (1 + exp((7.488 - V) / 5.98))
- IpCa = ibarpca * Ca_i / (kmpca + Ca_i)
- ICab = 1.99508 * 4 * V * F * FonRT * (Ca_i * exp(2 * V * FonRT) - 0.341 * Ca_o) / (exp(2 * V * FonRT) - 1)
- Ito2_max = PCl * V * F * FonRT * (Cl_i - Cl_o * exp(V * FonRT)) / (1 - exp(V * FonRT))
- AAss = 1 / (1 + Kmto2 / Ca_ss)
- Ito2 = Ito2_max * AA
- IClb = GClb * (V - ECl)
- caiont = ICaL + ICab + IpCa - 2 * INaCa
- naiont = INa + 3 * INaCa + 3 * INaK + INal
- kiont = IKr + IKs + IK1 + IKp - 2 * INaK + Ito + 0.5 * i_Stim
- clont = IClb + Ito2 + 0.5 * i_Stim
- INal = GNaL * mL^3 * hL * (V - ENa)
- amL = 0.32 * 1 * (V + 47.13) / (1 - exp((-0.1) * (V + 47.13)))
- bmL = 0.08 * exp((-V) / 11)
- hLss = 1 / (1 + exp((V + 91) / 6.1))
- ENa = ln(Na_o / Na_i) / FonRT
- INa = gNa * (V - ENa)
- EK = ln(K_o / K_i) / FonRT
- EKs = ln((K_o + prnak * Na_o) / (K_i + prnak * Na_i)) / FonRT
- ak1 = 1.02 / (1 + exp(0.2385 * (V - EK - 59.215)))
- bk1 = (0.49124 * exp(0.08032 * (V - EK + 5.476)) + 1 * exp(0.06175 * (V - EK - 594.31))) / (1 + exp((-0.5143) * (V - EK + 4.753)))
- IK1 = 0.5 * sqrt(K_o / 5.4) * ak1 / (ak1 + bk1) * (V - EK)
- IKr = gkr * xr * r * (V - EK)
- IKs = gks * xs1 * xs2 * (V - EKs)
- ECl = (-ln(Cl_o / Cl_i)) / FonRT
- CaMKbound = CaMK0 * (1 - CaMKtrap) / (1 + Km / Ca_ss)
- CaMKactive = CaMKbound + CaMKtrap
- taufca = 10 * CaMKactive / (0.15 + CaMKactive) + 1 / (1 + Ca_ss / 0.003) + 0.5
- Grel = 3000 * vg
- vg = {1 / (1 + exp((ibarca + 13) / 5)) if tissue = 0; otherwise 1}
- cafac = 1 / (1 + exp((ICaL + 0.05) / 0.015))
- dro_inf = Ca_jsr^1.9 / (Ca_jsr^1.9 + (49.28 * Ca_ss / (Ca_ss + 0.0028))^1.9)
- dtau_rel = dtau_rel_max * CaMKactive / (KmCaMK + CaMKactive)
- ross = dro_inf / ((1 / ICaL)^2 + 1)
- riss = 1 / (1 + exp((Ca_ss - 4 + 0.002 * cafac) / 2.5))
- tauri = 3 + dtau_rel + (350 - dtau_rel) / (1 + exp((Ca_ss - 0.003 + 0.003 * cafac) / 2))
- irelcicr = Grel * ro * ri * (Ca_jsr - Ca_ss)
- dKmPLB = dKmPLBmax * CaMKactive / (KmCaMK + CaMKactive)
- dJup = dJupmax * CaMKactive / (KmCaMK + CaMKactive)
- iup = (dJup + 1) * iupmax * Ca_i / (Ca_i + Kmup - dKmPLB)
- ileak = iupmax * Ca_nsr / nsrmax
- idiff = (Ca_ss - Ca_i) / 0.2
- itr = (Ca_nsr - Ca_jsr) / 120
- CTNaCl = CTNaClmax * (ENa - ECl)^4 / ((ENa - ECl)^4 + 87.8251^4)
- CTKCl = CTKClmax * (EK - ECl) / (EK - ECl + 87.8251)
- bcsqn = 1 / (1 + kmcsqn * csqnbar / (Ca_jsr + kmcsqn)^2)
- bmyo = 1 / (1 + cbar * kmc / (Ca_i + kmc)^2 + kmt * tbar / (Ca_i + kmt)^2)
- bss = 1 / (1 + BSRmax * KmBSR / (KmBSR + Ca_ss)^2 + BSLmax * KmBSL / (KmBSL + Ca_ss)^2)

Parameters
time_Environment (time); F = 96485; K_o = 5.4; Ca_o = 1.8; Na_o = 140; Cl_o = 100; FonRT = 0.0374359; tissue = 0; V = -85.7818; l = 0.01; a = 0.0011; stim_offset = 0
stim_period = 1000; stim_duration = 3; stim_amplitude = -20; H = 0.987318; m = 0.00135654; J = 0.991925; d = 1.64013e-06; dp = 8.98231; f = 0.999962; fca = 0.978366; fca2 = 0.893053; f2 = 0.992235
pca = 0.000243; gacai = 1; gacao = 0.341; xr = 7.24074e-06; xs1 = 0.0198831; xs2 = 0.0198907; gitodv = 0.19; ydv = 0.0139708; ydv2 = 0.999965; zdv = 0.829206; kmnai = 10; kmko = 1.5
ibarnak = 0.61875; KmCa = 0.000125; NCXmax = 4.5; ksat = 0.27; eta = 0.35; KmNai = 12.3; KmNao = 87.5; KmCai = 0.0036; KmCao = 1.3; ibarpca = 0.0575; kmpca = 0.0005; PCl = 4e-07
AA = 0.000816605; Kmto2 = 0.1502; GClb = 0.000225; GNaL = 0.0065; mL = 0.00135654; hL = 0.261307; prnak = 0.01833; dtau_rel_max = 10; CaMK0 = 0.05; Km = 0.0015; KmCaMK = 0.15; CaMKtrap = 0.0211237
ro = 0; ri = 0.862667; dKmPLBmax = 0.00017; dJupmax = 0.75; iupmax = 0.004375; Kmup = 0.00092; nsrmax = 15; Na_i = 12.9724; CTNaClmax = 9.8443e-06; K_i = 135.47; CTKClmax = 7.0756e-06; Cl_i = 15.5921
Ca_i = 0.000121317; Ca_jsr = 1.73758; Ca_nsr = 1.83282; Ca_ss = 0.000122713; kmt = 0.0005; kmc = 0.00238; tbar = 0.07; cbar = 0.05; kmcsqn = 0.8; csqnbar = 10; BSRmax = 0.047; KmBSR = 0.00087
BSLmax = 1.124; KmBSL = 0.0087